MNXR119637: reaction in the MetaNetX namespace

Reaction: pre-heme d1 + Acceptor = a reduced two electron carrier + heme d1
Not balanced or not checked.
EC numbers: 1.1.1

The same reaction in each source database:
- MetaCyc RXN-15807: pre-heme d1 + an oxidized electron carrier => ferroheme d1 + a reduced two electron carrier
- ModelSEED rxn46557: Acceptor + pre-heme d1 = Donor-H2 + ferroheme d1
